Simplified diagram of the unfolded protein response
Unfolded protein response in Fuchs Endothelial Corneal Dystrophy: a Unifying Pathogenic Pathway?. Christoph Engler, et al. Am J Ophthalmol. ;149(2):194. PMC2813215, F1

Simplified diagram of the unfolded protein response. Three major effectors of unfolded protein response, IRE1, ATF6, and PERK are maintained in an inactive, membrane bound form by binding with GRP78. Binding of unfolded proteins to GRP78 causes release of GRP78 from the three unfolded protein response effector proteins and results in their activation. Activated ATF6 and IRE1 lead to increased activity of CHOP protein which stimulates unfolded protein response. Activated PERK also activates CHOP via phosphorylation of eIF2α. Depending on the magnitude and duration of unfolded protein stress, unfolded protein response results in either cell recovery or cell death via apoptosis mediated by caspase 3 and 9. GRP78: glucose response protein 78; PERK: pancreatic ER kinase (PKR)-like ER kinase; ATF6: activating transcription factor 6; IRE1: inositol requiring enzyme 1; phospho-eIF2α: phosphorylated eukaryotic initiation factor 2α; CHOP: C/EBP homologous protein.
